mycobactin T (cpd15972) in ModelSEED biochemistry

formula C47H77N5O10, charge 0, mass 815.0; SMILES CCCCCCCCCCCCCCCCCCCCC(=O)N(O)CCCCC(NC(=O)C1COC(c2ccccc2O)=N1)C(=O)OC(C)CC(=O)NC1CCCCN(O)C1=O; InChIKey WTCKJYQWPPSOES-UHFFFAOYSA-N

MetaCyc CPD-12068; BiGG mcbtt

Formed in:
- ATP + 2 O2 + 2 L-Lysine + L-Serine + SALC + (R)-3-Hydroxybutanoate + Octadecenoyl-CoA <=> 5 H2O + ADP + Phosphate + CoA + CO2 + 2 H+ + mycobactin T (rxn10730)
- Sirohydrochlorin + Iron(II) mycobactin T <=> 4 H+ + Siroheme + mycobactin T (rxn10789)
- Protoporphyrin + Iron(II) mycobactin T <=> Heme + 4 H+ + mycobactin T (rxn10790)
- Iron(II) mycobactin T <=> 2 H+ + Fe+2 + mycobactin T (rxn10798)